Relations of Homo sapiens ADP in Recon X, through Pathway Commons
These relations were computed from reaction records, so a cited paper may support only one of the underlying steps.

ADP is produced from ATP(4-) [PMID 9099850, 15242782]; GDP(3-) [PMID 9099850, 15242782]; NAD(1-); adenosine 5'-monophosphate [PMID 195572, 8843353, 9434148, 11485571]; guanosine 5'-monophosphate(2-) [PMID 17727616]; water.
ADP is used to produce ATP(4-) [PMID 195572, 8843353, 9099850, 9434148, 11485571, 15242782 and 1 more]; adenosine 5'-monophosphate [PMID 195572, 8843353, 8955160, 9434148, 9676430, 11278936 and 1 more]; dADP(3-) [PMID 14729598]; guanosine 5'-monophosphate(2-) [PMID 17727616]; pyruvate; thioredoxin disulfide [PMID 14729598].
ADP reacts with 1-phosphatidyl-1D-myo-inositol 3,4,5-trisphosphate(7-) [PMID 9211928, 10231032, 10358929, 11493657]; 1-phosphatidyl-1D-myo-inositol 3,5-bisphosphate(5-) [PMID 9043658, 9211928, 10231032, 10358929, 11493657]; 1-phosphatidyl-1D-myo-inositol 4,5-bisphosphate [PMID 7961848, 9043658, 9211928, 10358929, 11493657]; 1-phosphatidyl-1D-myo-inositol 5-phosphate(3-) [PMID 9211928, 10231032, 10358929, 11493657]; 10-formyltetrahydrofolate(2-) [PMID 12937168]; 2'-deoxycytosine 5'-monophosphate(2-) [PMID 265735, 9342341, 10387103, 12535661]; 3-phosphonato-D-glyceroyl phosphate(4-); 5-amino-1-(5-phosphonato-D-ribosyl)imidazol-3-ium [PMID 4084560]; 6-phosphonatooxy-D-gluconate [PMID 10978316]; CDP(3-) [PMID 10462544, 11912132, 17999954]; CTP(4-) [PMID 7050910, 9099850]; D-mannose 1,6-bisphosphate [PMID 10085245]; GDP(3-) [PMID 9434148, 11485571, 17727616]; GTP(4-) [PMID 9099850, 15242782]; ITP(3-) [PMID 9099850]; N(1)-(5-phospho-D-ribosyl)glycinamide(1-); N-[(R)-4-phosphonatopantothenoyl]-L-cysteinate(3-) [PMID 10625688, 13630913, 15105273, 15659606, 16040613]; N-phosphocreatinate(2-) [PMID 1917943, 2883200, 2914937, 3034271]; SAICAR(4-); UDP(3-) [PMID 10462544, 11912132, 17999954]; UTP(4-) [PMID 9099850]; carbamoyl phosphate(2-) [PMID 175068, 2893372, 3886433, 4347313, 7248316, 15897806]; dADP(3-) [PMID 11768308]; dATP(4-) [PMID 7050910, 9099850]; dCDP(3-) [PMID 10462544, 11912132].
ADP reacts with dCTP [PMID 7050910, 9099850]; dGDP(3-); dGTP [PMID 7050910, 9099850]; dITP(4-) [PMID 7050910, 9099850]; dTDP(3-) [PMID 17403938]; dTTP(4-) [PMID 7050910, 9099850]; dUDP(3-) [PMID 17999954]; dUTP [PMID 7050910, 9099850]; itaconyl-CoA(5-) [PMID 13783048]; mesaconyl-CoA [PMID 13783048]; pantetheine 4'-phosphate(2-) [PMID 13163064, 15105273, 15659606]; phosphatidate(2-); phosphoenolpyruvate; sedoheptulose 1,7-bisphosphate(4-) [PMID 4084320, 4272358]; succinyl-CoA(5-) [PMID 9765291]; thioredoxin dithiol [PMID 14729598]; trans-3-methylglutaconyl-CoA(5-) [PMID 11181649, 11406611].